Type: chemical
Organism: Homo sapiens

Targets:
1. [this chemical] up-regulates the activity of PPARG by chemical activation. PMID 7768881

Regulator: rosiglitazone
Identifier: CHEBI:50122